IL-23 receptor polymorphism associated disorders
Why Inhibition of IL-23 Lacked Efficacy in Ankylosing Spondylitis. Dennis McGonagle, et al. Front Immunol. 2021;12:614255. PMC8017223, F1

IL-23 receptor polymorphism associated disorders. The IL-23 cytokine pathway has been firmly linked to ocular, cutaneous, intestinal disease and arthropathy at the genetic and cellular immunology level. There is considerable immunological heterogeneity in different organ responses. For example, the TNF-Fc fusion protein, etanercept does not work for IBD and is generally not effective for anterior uveitis. The role of IL-23 blockers for anterior uveitis awaits further definition but it is generally considered that anti-IL-17A blockers are not effective in this SpA domain All the agents of that antagonise the IL-23/17 axis show remarkable efficacy for psoriasis compared to joint disease. With respect to gut disease, the IL-17 blockers have an important role in barrier function at this site which may explain exacerbations of IBD under anti-IL-17A therapy. All three cytokines including TNF, IL-17A and IL-23 may be equally important for peripheral arthritis in PsA and also for enthesitis in the peripheral skeleton because good responses are seen following therapeutic antagonism. The anti-p40 IL-12/23 may be less effective than the other three categories of drugs for Psoriatic arthritis although further studies are needed. Finally, only TNF and IL-17 blockers have shown efficacy in the axial skeleton where IL-23 blockade with either p40 or p19 blockers has not worked. The site-specific compartmentalisation of immunity has come into sharp focus in the past few years and likely reflects tissue specific factors and microbiota interactive factors shaping diverse immune responses.

Candidate Homo sapiens genes, from OCR of the figure and alias matching: TYK2, JAK2, STAT3, STAT4
